microRNA: hsa-miR-518a-3p
Species: Homo sapiens
Database: miRTarBase
Content: experimentally tested microRNA to target interactions; genes are those of the organism named

Repressed targets with strong evidence (1):
- CCR6 (C-C motif chemokine receptor 6): Immunohistochemistry, Luciferase reporter assay, qRT-PCR (site GTAGCATTTTCCAGCACTTTGCAAGGAATGTTT, TAAAGCATGGCTTTGGCTTTGCAAAATAAAAAA); PMID 24559209

Weak evidence from HITS-CLIP, PMID 23313552 (1):
PGM2L1

Weak evidence from HITS-CLIP, PMID 27418678 (1):
ZC3H12D

Weak evidence from PAR-CLIP, PMID 20371350 (2):
HOXC8 ZNF281

Weak evidence from PAR-CLIP, PMID 21572407 (2):
ARIH1, RPS6KA3

Weak evidence from PAR-CLIP, PMID 22012620 (1):
STK4

Weak evidence from PAR-CLIP, PMID 23446348 (2):
RBM8A, TYRO3

Weak evidence from PAR-CLIP, PMID 23592263 (1):
ACVR1B

Weak evidence from PAR-CLIP, PMID 24398324 (1):
AOPEP
